Relations of Homo sapiens POFUT1 in KEGG, through Pathway Commons
These relations were computed from reaction records, so a cited paper may support only one of the underlying steps.

POFUT1 catalyses a step that follows the step catalysed by FUT1; FUT2; FUT8; FUT9; GALNT4.
POFUT1 catalyses a step that precedes the step catalysed by FUT1; FUT2; FUT3; FUT4; FUT5; FUT7; FUT8; FUT9; GALNT4; XYLT1; XYLT2.